W 7
Bos taurus, Comparative Toxicogenomics Database, MeSH C017967

Interactions in context:
- W 7 inhibits the reaction [POMC protein modified form results in increased chemical synthesis of Adrenal Cortex Hormones] (PMID 2993719)
